2-dehydro-3-deoxy-D-gluconate degradation: steps and enzymes across species

Class: Carbohydrate acid metabolism. Curated in 21 organisms.

Sub-pathway: D-glyceraldehyde 3-phosphate and pyruvate from 2-dehydro-3-deoxy-D-gluconate
Step 1 of 2:
- 2-dehydro-3-deoxygluconokinase (EC 2.7.1.45), 8 proteins: 2-dehydro-3-deoxy-D-gluconate + ATP = 2-dehydro-3-deoxy-6-phospho-D-gluconate + ADP + H(+)
- 2-dehydro-3-deoxygluconokinase/2-dehydro-3-deoxygalactonokinase (EC 2.7.1.178), 2 proteins: 2-dehydro-3-deoxy-D-gluconate + ATP = 2-dehydro-3-deoxy-6-phospho-D-gluconate + ADP + H(+); 2-dehydro-3-deoxy-D-galactonate + ATP = 2-dehydro-3-deoxy-6-phospho-D-galactonate + ADP + H(+)
Step 2 of 2:
- 2-dehydro-3-deoxy-phosphogluconate aldolase (EC 4.1.2.14), 8 proteins: 2-dehydro-3-deoxy-6-phospho-D-gluconate = D-glyceraldehyde 3-phosphate + pyruvate
- 2-dehydro-3-deoxy-phosphogluconate/2-dehydro-3-deoxy-6-phosphogalactonate aldolase (EC 4.1.2.55), 4 proteins: 2-dehydro-3-deoxy-6-phospho-D-gluconate = D-glyceraldehyde 3-phosphate + pyruvate; 2-dehydro-3-deoxy-6-phospho-D-galactonate = D-glyceraldehyde 3-phosphate + pyruvate
- KHG/KDPG aldolase (EC 4.1.3.42, 4.1.2.14), 3 proteins: 2-dehydro-3-deoxy-6-phospho-D-gluconate = D-glyceraldehyde 3-phosphate + pyruvate; (4S)-4-hydroxy-2-oxoglutarate = glyoxylate + pyruvate
- KHG/KDPG aldolase (EC 4.1.3.42, 4.1.2.14, 4.1.1.112), 1 protein: 2-dehydro-3-deoxy-6-phospho-D-gluconate = D-glyceraldehyde 3-phosphate + pyruvate; (4S)-4-hydroxy-2-oxoglutarate = glyoxylate + pyruvate; oxaloacetate + H(+) = pyruvate + CO2
- 2-dehydro-3-deoxy-D-gluconate/2-dehydro-3-deoxy-phosphogluconate aldolase (EC 4.1.2.14, 4.1.2.51, 4.1.2.-, 4.1.2.21), 1 protein: 2-dehydro-3-deoxy-6-phospho-D-gluconate = D-glyceraldehyde 3-phosphate + pyruvate; 2-dehydro-3-deoxy-D-gluconate = D-glyceraldehyde + pyruvate; 2-dehydro-3-deoxy-6-phospho-D-galactonate = D-glyceraldehyde 3-phosphate + pyruvate; 2-dehydro-3-deoxy-D-galactonate = D-glyceraldehyde + pyruvate
- 2-dehydro-3-deoxy-D-gluconate/2-dehydro-3-deoxy-phosphogluconate aldolase (EC 4.1.2.14, 4.1.2.51), 1 protein: 2-dehydro-3-deoxy-6-phospho-D-gluconate = D-glyceraldehyde 3-phosphate + pyruvate; 2-dehydro-3-deoxy-D-gluconate = D-glyceraldehyde + pyruvate
